Pathway figure: General aldoxime-nitrile pathway in microbes with synthetically used enzymes from Rhodococcus highlighted
Paper: Rhodococcus as a Versatile Biocatalyst in Organic Synthesis. Hanna Busch, et al. Int J Mol Sci. 2019 Oct;20(19):4787. PMC6801914, S12

Caption: General aldoxime-nitrile pathway in microbes with synthetically used enzymes from Rhodococcus highlighted [].
